MNXR134489: 5-Hydroxyindoleacetaldehyde:oxygen oxidoreductase

Reaction: (5-hydroxyindol-3-yl)acetaldehyde (MNXM1057) + H2O (WATER) = (5-hydroxyindol-3-yl)acetate (MNXM732179)
Not balanced or not checked.
EC numbers: 1.2.3.1 (aldehyde oxidase)

The same reaction in each source database:
- ModelSEED rxn03355 (5-Hydroxyindoleacetaldehyde:oxygen oxidoreductase): H2O + 5-Hydroxyindoleacetaldehyde = 3 H+ + 5-Hydroxyindoleacetate
